YDR524C-B (SGD:S000028739)
GO-CAM causal activity model. Organism: Saccharomyces cerevisiae S288C.

Annotated activities:
- YDR524C-B has no recorded molecular function [no data found: GO_REF:0000015]
- YDR524C-B has no recorded biological process [no data found: GO_REF:0000015]
Other statements:
- YDR524C-B (located in endoplasmic reticulum) [high throughput direct assay: PMID 26928762]